Pathway figure: B-Myb, Cancer, Senescence, and MicroRNAs
Paper: B-Myb, Cancer, Senescence, and MicroRNAs. Ivan Martinez, et al. Cancer Res. ;71(16):5370-5373. PMC3156249, F1
Candidate Homo sapiens genes, from OCR of the figure and alias matching: E2F4, CDK2, SKP2

Caption: Activation of the Rb pathway during senescence restricts B-sMyb action at multiple levels. At the DNA level, activating E2F complexes at the B-Myb promoter are replaced by inhibitory complexes between E2F4 and p107 and p130. At the RNA level, elevated levels of miR-29 and miR-30 base-pair to the 3′UTR of B-Myb mRNA, reducing its abundance. At the protein level, reduced expression of B-Myb-responsive genes lowers cyclin/cdk activity and the extent of activating phosphorylation of B-Myb. In addition, ubiquitylation and degradation of B-Myb, as well as preferential association with co-repressors, may further inhibit its ability to activate target genes.
